Indirubin E804
organism not stated, Comparative Toxicogenomics Database, MeSH C509867

Indirubin E804 results in decreased activity of protein:
- STAT3 (PMID 23107598)
